ABCE1: innate immunity interactions
Curated in InnateDB. Organism: Homo sapiens.

- RNF2 (RING1B) physically associates with ABCE1 (physical association). anti bait coimmunoprecipitation, epithelial cell, prostate gland, PMID 24457600